Modelling Human Gastric Acid Secretion (CellML model, repository biosimulations/biosimulations-physiome)

Publication: PMID 12433865

This is the original unchecked version of the model imported from the previous CellML model repository, 24-Jan-2006.
Acid secretion from parietal cells in the stomach is a highly regulated, complex, and dynamic process which is optimised to facilitate food digestion. It involves both the central and the enteric nervous systems (CNS and ENS respectively), in addition to a network of paracrine and endocrine cells. The overall aim is to maintain stomach luminal pH within a narrow range such that food digestion is optimised.
Four cell populations and their secretory products form the core acid secretory process in humans. These four cell populations are gastrin (G)- and somatostatin (D)-secreting cells, endochromaffin-like (ECL) cells, and parietal cells. G and ECL cell products stimulate acid secretion (positive feedback) and D cells inhibit acid release (negative feedback). Exactly how these feedback loops interact is species specific, however, the basic requirement for acid secretion is conserved amongst species. Mathematical modelling provides a powerful tool for investigating the integrated system, and it is also immune to the inconsistencies of in vivo and in vitro experimental studies.
In the Joseph et al. 2003 publication described here, the authors use a novel mathematical model to describe the complex system of gastric acid regulation (see and below). They use experimental data to validate their model simulations, and then go onto use the model to study conditions that are not yet experimentally reproducible.
The model has been described here in CellML (the raw CellML description of the Joseph et al. 2003 model can be downloaded in various formats as described in ).
The complete original paper reference is cited below:
A model for integrative study of human gastric acid secretion, Ian M.P. Joseph, Yana Zavros, Juanita L. Merchant, and Denise Kirschner, 2003, Journal of Applied Physiology , 94, 1602-1618. (Full text (HTML) and PDF versions of the article are available to subscibers on the Journal of Applied Physiology website.) PubMed ID: 12433865

Component Asc
  d(Asc)/dtime = gamma_Asc * Asc * (C_Asc - Asc) - (pG + pDA) * T_Asc * Asc
Component Csc
  d(Csc)/dtime = gamma_Csc * Csc * (C_Csc - Csc) + gmax * GtnC^2 / (GtnC^2 + alpha_Csc^2) * Csc - (pE + pDC + pP) * T_Csc * Csc
Component G
  d(G)/dtime = pG * T_Asc * Asc + k_gmax * (1 - AC^2 / (AC^2 + alpha_HA^2)) * G - (gamma_Fdmax * (1 - Fd^2 / (Fd^2 + alpha_Fd^2)) * G + gamma_Gc * G)
Component DA
  d(DA)/dtime = pDA * T_Asc * Asc + k_dmax * AC^2 / (AC^2 + alpha_HA^2) * DA + gamma_Fdmax * (1 - Fd^2 / (Fd^2 + alpha_Fd^2)) * DA - gamma_DA * DA
Component DC
  d(DC)/dtime = pDC * T_Asc * Csc - gamma_DC * DC
Component E
  d(E)/dtime = pE * T_Csc * Csc - gamma_E * E + k_Emax * GtnC^2 / (GtnC^2 + alpha_E^2) * E
Component P
  d(P)/dtime = pP * T_Csc * Csc - gamma_P * P
Component feedback_mechanisms
  pG = exp((-f) * G^2 / N_^2)
  pDA = exp((-f) * DA^2 / N_^2)
  pDC = exp((-f) * DC^2 / N_^2)
  pP = exp((-f) * P^2 / N_^2)
  pE = exp((-f) * E^2 / N_^2)
Component GtnA
  values: KNG1 = 6.28e-17 molar per hour cell, KNG2 = 8.75e-17 molar per hour cell, kSG = 9e-11 molar, alpha_NG1 = 1e-10 molar, alpha_NG2 = 1e-10 molar
  d(GtnA)/dtime = -G * (KNG1 * NE / ((NE + alpha_NG1) * (1 + SA / kSG) * (1 + AC^2 / (AC^2 + kAG^2))) + KNG2 * NC / ((NC + alpha_NG2) * (1 + SA / kSG) * (1 + AC^2 / (AC^2 + kAG^2))) + KFG * Fd / ((Fd + alpha_Fd) * (1 + SA / kSG) * (1 + AC^2 / (AC^2 + kAG^2)))) * (kG + beta_G) * GtnA
Component GtnC
  d(GtnC)/dtime = beta_G * GtnA - kappa_G * GtnC
Component SA
  values: KAS = 8.04e-15 molar per hour cell, alpha_AS = 0.05 molar
  d(SA)/dtime = -DA * (KAS * AA / ((AA + alpha_AS) * (1 + SA / kSS) * (1 + NC / kNS)) + KGS * NE / ((NE + alpha_NS) * (1 + SA / kSS) * (1 + NC / kNS))) * kappa_S * SA
Component SC
  values: KNS = 1.14e-15 molar per hour cell, alpha_GS = 5.2e-12 molar
  d(SC)/dtime = -DC * (KNS * NE / ((NE + alpha_NS) * (1 + SC / kSS) * (1 + NC / kNS)) + KGS * GtnC / ((GtnC + alpha_GS) * (1 + SC / kSS) * (1 + NC / kNS))) * kappa_S * SC
Component HC
  values: KNH = 7.59e-16 molar per hour cell, KGH = 7.77e-16 molar per hour cell, kSH = 9e-10 molar, alpha_GH = 3e-10 molar, alpha_NH = 3.25e-08 molar
  d(HC)/dtime = -E * (KNH * NE / ((NE + alpha_NH) * (1 + SC / kSH)) + KGH * GtnC / ((GtnC + alpha_GH) * (1 + SC / kSH))) * kappa_H * HC
Component AC
  values: KNA = 2.33e-11 molar per hour cell, KHA = 7.96e-10 molar per hour cell, KGA = 4.98e-11 molar per hour cell, kSA = 9e-10 molar, alpha_NA = 5e-06 molar, alpha_GA = 1.8e-10 molar
  d(AC)/dtime = -P * (KNA * NC / ((NC + alpha_NA) * (1 + SC / kSA)) + HC / (HC + alpha_HA) + KGA * GtnC / ((GtnC + alpha_GA) * (1 + SC / kSA)) + KHA * HC / ((HC + alpha_HA) * (1 + SC / kSA))) * (hb * AC * BC + k_Fdmax * Fd / (Fd + alpha_Fd) * AC + beta_A * AC)
Component AA
  d(AA)/dtime = beta_A * AC - kappa_A * AA
Component BC
  d(BC)/dtime = k_BCmax * NC / (NC + alpha_NB) - (hb * AC * BC + beta_B * BC)
Component BA
  d(BA)/dtime = k_BAmax * NC / (NC + alpha_NB) - (hb * AA * BA + kappa_B * BA)
Component NC
  d(NC)/dtime = Nmax1 * Fd / ((Fd + kFd) * (1 + AC^2 / (AC^2 + kAN1^2))) - kappa_NC * NC + Bas1
Component NE
  d(NE)/dtime = Nmax2 * Fd / ((Fd + kFd^2) * (1 + AC^2 / (AC^2 + kAN2^2))) - kappa_NE * NE + Bas2
Component model_parameters
  values: beta_G = 1.5 first order rate constant, beta_A = 2.72 first order rate constant, alpha_NS = 6.28e-07 molar, alpha_HA = 2e-08 first order rate constant, kNS = 1e-09 molar, kSS = 9e-11 molar, KGS = 2.54e-18 molar per hour cell